fucoidan degradation locus of Neorhodopirellula lusitana (PUL0779)

Experimentally studied polysaccharide utilization locus (dbCAN-PUL).
Substrate: fucoidan
Direction: degradation
Organism: Neorhodopirellula lusitana
Genome: NZ_CAWLDM010000001.1, 1497165-1524265
Loci: 
Evidence: RNA-seq, differential gene expression, HPAEC-PAD, SDS-PAGE, para-hydroxybenzoic acid (PAHBAH) assay, reducing-sugar assay, Carbohydrate Polyacrylamide Gel Electrophoresis (C-PAGE), enzyme activity assay 
PMID: 39738071
CAZyme families: GH107,GH141,GH168,GH29

Genes in order:

ACI5KW_RS05640, 1-723 (+): YebC/PmpR family DNA-binding transcriptional regulator
ACI5KW_RS05645, 826-993 (-): hypothetical protein
ACI5KW_RS05650, 990-2204 (-): CAZyme, GH168
ACI5KW_RS05655, 2252-4507 (-): CAZyme, GH141
ACI5KW_RS05660, 4721-6487 (-): CAZyme, GH29
ACI5KW_RS05665, 6549-8003 (-): alpha-L-fucosidase
ACI5KW_RS05670, 8141-10513 (-): CAZyme, GH141
ACI5KW_RS05675, 10562-12121 (-): sulfatase family protein
ACI5KW_RS05680, 12245-13789 (-): CAZyme, GH107
ACI5KW_RS05685, 13951-14073 (-): hypothetical protein
ACI5KW_RS05690, 14222-16000 (-): CAZyme, GH29
ACI5KW_RS05695, 16080-16373 (-): hypothetical protein
ACI5KW_RS05700, 16428-18584 (-): CAZyme, GH141
ACI5KW_RS05705, 18607-19572 (-): alpha/beta fold hydrolase
ACI5KW_RS05710, 19767-21581 (-): arylsulfatase
ACI5KW_RS05715, 21594-23024 (-): CAZyme, GH29
ACI5KW_RS05720, 23154-24959 (-): CAZyme, GH29
ACI5KW_RS05725, 25500-25724 (-): hypothetical protein
ACI5KW_RS05730, 25881-27101 (-): signal transduction protein, SBP_bac_10